Reaction: 3-oxodecanoyl-CoA (MNXM1104685) [side 1] = 3-oxodecanoyl-CoA (MNXM1104685) [side 2]
Mass and charge balanced. Transport between compartments.

The same reaction in each source database:
- ModelSEED: 3-Oxodecanoyl-CoA [inside] = 3-Oxodecanoyl-CoA [outside]

Names: TR_met251_c_x; TR_met251_c_m

Source identifiers: ModelSEED rxn33358, ModelSEED rxn33364
MetaNetX MNXR180302
